Neutrophil phagocytosis
Neutrophils in Myocarditis: A Focus on the Secretory and Phagocytotic Functions. Lisha Jia, et al. Rev Cardiovasc Med. 2025 Aug;26(8). PMC12415742, F3

Neutrophil phagocytosis. Neutrophils recognize and bind pathogens through receptors on their surface, which are then engulfed by phagosomes. Phagosomes and lysosomes fuse and degranulate to release neutrophil elastase (NE), myeloperoxidase (MPO), matrix metalloproteinase (MMP), and NADPH oxidase (NOX), and finally form extracellular vesicles. NE, MPO, and MMP accelerate myocarditis in different ways. Activation of NOX mediates the production of reactive oxygen species (ROS). In addition, chemokines, Toll-like receptor 4 (TLR-4)/nuclear factor kappa-light-chain-enhancer of activated B (NF-κB) pathway activation, G protein-coupled receptors (GPCRs), Ca2+, and hydrogen peroxide (H2O2) can induce the production of ROS. Lipocalin 2/neutrophil gelatinase B-associated lipocalin (Lcn2/NGAL) can reduce ROS production by inhibiting H2O2 activity. ROS enhances the function of chemokine receptors on the surface of neutrophils and enables neutrophils to accumulate more efficiently at the site of myocardial injury. In this way, degranulation and neutrophil extracellular trap (NET) formation can be increased. ROS induce the occurrence and development of myocarditis

Automatic matches of the figure's words to Homo sapiens gene names (unchecked): TLR4, MPO, LCN2
